CTP biosynthesis via salvage pathway in Staphylococcus aureus (strain Mu3 / ATCC 700698)

Class: Pyrimidine metabolism

Sub-pathway: CTP from cytidine
Step 1 of 3: Uridine kinase, gene udk (SAHV_1598), UniProt A7X320, EC 2.7.1.48
  uridine + ATP = UMP + ADP + H(+) [RHEA:16825]
  cytidine + ATP = CMP + ADP + H(+) [RHEA:24674]
  Location: Cytoplasm
  Evidence for the pathway: by sequence model
